Organism: Mus musculus

Components:
1. Srcap (UniProt A0A087WQ44)
2. Ruvbl1 (RuvB-like 1, UniProt P60122)
3. Vps72 (Vacuolar protein sorting-associated protein 72 homolog, UniProt Q62481)
4. Znhit1 (Zinc finger HIT domain-containing protein 1, UniProt Q8R331)
5. Yeats4 (YEATS domain-containing protein 4, UniProt Q9CR11)
6. Actr6 (Actin-related protein 6, UniProt Q9D864)
7. Dmap1 (DNA methyltransferase 1-associated protein 1, UniProt Q9JI44)
8. Ruvbl2 (RuvB-like 2, UniProt Q9WTM5)
9. Actl6a (Actin-like protein 6A, UniProt Q9Z2N8)

EC: 3.6.4, 3.6.4.12
Evidence: biological system reconstruction evidence based on inference from background scientific knowledge used in manual assertion (ECO:0005547)
References: PMID 25176633, PMID 15647280, PMID 17101442, PMID 16634648

Complex: SRCAP chromatin remodeling complex
Complex Portal accession: CPX-976
Also called: Srcap-containing complex; Actl6a:Actr6:Dmap1:Ruvbl1:Ruvbl2:Swi2/Snf2-related cbp activator protein:Vps72:Yeats4:Znhit1 complex; SRCAP histone exchange complex

ATP-dependent chromatin remodeling complex that catalyzes the exchange of H2a/H2b for H2a.z/H2b in nucleosomes, thus regulating transcription of a specific subset of genes. Whether Vps72 and Znhit1 are part of the core complex is unclear. The first study (PMID:16634648) to show the histone exchange activity were not able to identify these two proteins in the purified active complex, whereas a previous study (PMID:15647280) purified a complex that contained the two proteins, but showed no functional activity in the exchange assay. A recent study (PMID: 25176633) claimed that the SRCAP complex may also be involved in double strand DNA repair by homologous recombination. However, this was only demonstrated for the SRCAP protein, and not the complex.

Properties: Srcap and Znhit1 depletion increased sensitivity of cells to DNA damage-inducing agents.

Gene Ontology: nucleosome (GO:0000786); histone binding (GO:0042393); regulation of transcription, DNA-templated (GO:0006355); ATPase-dependent chromatin remodeler activity (GO:0140658)